MNXR120252: enoyl-[acyl-carrier-protein] reductase (NADH)

Reaction: NADH + a (2E,11Z)-icosa-2,11-dienoyl-[acp] + H(+) = a gondoyl-[acp] + NAD(+)
Mass and charge balanced.
Compounds:
- NADH (MNXM10; chebi:57945), C21H27N7O14P2, charge -2, SMILES NC(=O)C1=CN([C@@H]2O[C@H](COP(=O)([O-])OP(=O)([O-])OC[C@H]3O[C@@H](N4C=NC5=C4N=CN=C5N)[C@H](O)[C@@H]3O)[C@@H](O)[C@H]2O)C=CC1
- a (2E,11Z)-icosa-2,11-dienoyl-[acp] (MNXM148051; metacycM:2E-11Z-icosa-2-11-dienoyl-ACPs), C34H59N3O9PS*2, charge -1, SMILES [*]N[C@@H](COP(=O)([O-])OCC(C)(C)[C@@H](O)C(=O)NCCC(=O)NCCSC(=O)/C=C/CCCCCCC/C=C\CCCCCCCC)C([*])=O
- H(+) (MNXM1; mnx:PROTON), H, charge 1, SMILES [H+]
- a gondoyl-[acp] (MNXM148796; metacycM:11Z-icos-11-enoyl-ACPs), C34H61N3O9PS*2, charge -1, SMILES [*]N[C@@H](COP(=O)([O-])OCC(C)(C)[C@@H](O)C(=O)NCCC(=O)NCCSC(=O)CCCCCCCCC/C=C\CCCCCCCC)C([*])=O
- NAD(+) (MNXM8; chebi:57540), C21H26N7O14P2, charge -1, SMILES NC(=O)C1=CC=C[N+]([C@@H]2O[C@H](COP(=O)([O-])OP(=O)([O-])OC[C@H]3O[C@@H](N4C=NC5=C4N=CN=C5N)[C@H](O)[C@@H]3O)[C@@H](O)[C@H]2O)=C1
EC numbers: 1.3.1.9 (enoyl-[acyl-carrier-protein] reductase (NADH))

The same reaction in each source database:
- MetaCyc RXN-16632: a gondoyl-[acp] + NAD+ <= a (2E,11Z)-icosa-2,11-dienoyl-[acp] + NADH + H+
- ModelSEED rxn43706: NAD + H+ + 11Z-icos-11-enoyl-ACPs = NADH + 2E-11Z-icosa-2-11-dienoyl-ACPs
